Reaction: NADH + 2-hydroxybenzoyl-CoA + H(+) + O2 = 2,5-dihydroxybenzoyl-CoA + NAD(+) + H2O
Mass and charge balanced.
Compounds:
- NADH (MNXM10; chebi:57945), C21H27N7O14P2, charge -2, SMILES NC(=O)C1=CN([C@@H]2O[C@H](COP(=O)([O-])OP(=O)([O-])OC[C@H]3O[C@@H](N4C=NC5=C4N=CN=C5N)[C@H](O)[C@@H]3O)[C@@H](O)[C@H]2O)C=CC1
- 2-hydroxybenzoyl-CoA (MNXM1364304; chebi:67148), C28H36N7O18P3S, charge -4, SMILES CC(C)(COP(=O)([O-])OP(=O)([O-])OC[C@H]1O[C@@H](N2C=NC3=C2N=CN=C3N)[C@H](O)[C@@H]1OP(=O)([O-])[O-])[C@@H](O)C(=O)NCCC(=O)NCCSC(=O)C1=C(O)C=CC=C1
- H(+) (MNXM1; mnx:PROTON), H, charge 1, SMILES [H+]
- O2 (MNXM735438; chebi:15379), O2, charge 0, SMILES O=O
- 2,5-dihydroxybenzoyl-CoA (MNXM11667; chebi:88147), C28H36N7O19P3S, charge -4, SMILES CC(C)(COP(=O)([O-])OP(=O)([O-])OC[C@H]1O[C@@H](N2C=NC3=C2N=CN=C3N)[C@H](O)[C@@H]1OP(=O)([O-])[O-])[C@@H](O)C(=O)NCCC(=O)NCCSC(=O)C1=C(O)C=CC(O)=C1
- NAD(+) (MNXM8; chebi:57540), C21H26N7O14P2, charge -1, SMILES NC(=O)C1=CC=C[N+]([C@@H]2O[C@H](COP(=O)([O-])OP(=O)([O-])OC[C@H]3O[C@@H](N4C=NC5=C4N=CN=C5N)[C@H](O)[C@@H]3O)[C@@H](O)[C@H]2O)=C1
- H2O (WATER; mnx:WATER), H2O, charge 0, SMILES [H]O[H]

The same reaction in each source database:
- KEGG: 2-Hydroxybenzoyl-CoA + NADH + H+ + Oxygen <=> Gentisyl-CoA + NAD+ + H2O
- MetaCyc: salicyl-CoA + dioxygen + NADH + H+ => gentisyl-CoA + NAD+ + H2O
- Rhea: 2-hydroxybenzoyl-CoA + NADH + O2 + H(+) = 2,5-dihydroxybenzoyl-CoA + NAD(+) + H2O
- ModelSEED: NADH + O2 + H+ + 2-hydroxybenzoyl-CoA = H2O + NAD + gentisyl-CoA

Names: salicyloyl-CoA,NADH:oxygen oxidoreductase (5-hydroxylating); salicylyl-CoA 5-hydroxylase; RXN-11740.c; salicyloyl-CoA 5-hydroxylase
EC numbers: 1.14.13.209 (salicyloyl-CoA 5-hydroxylase)
Source identifiers: KEGG R11056, MetaCyc RXN-11740, Rhea 48008, ModelSEED rxn22091
MetaNetX MNXR114359
